2-Deoxy-2,3-dehydro-N-acetylneuraminic acid
KEGG compound C04580

## Properties
- Formula: C11H17NO8
- Exact mass: 291.0954
- Mol weight: 291.2546

## Cross-references
- CAS: 24967-27-9
- PubChem: 7181
- ChEBI: 28062
- PDB-CCD: DAN[PDBj]
- NIKKAJI: J534.549I
